Reactions with no subsystem in Lactiplantibacillus plantarum (part 2 of 3)
Subsystem of Goffin2010_L_plantarum_Metabolism (BioModels MODEL1011090000), a genome-scale metabolic model of Lactiplantibacillus plantarum. It holds 404 reactions and 505 genes.

116. Alanyl tRNA synthetase, EC 6.1.1.7
   L Alanine + ATP + tRNA Ala → L Alanyl tRNA Ala + AMP + H + Diphosphate  (cytosol)
   Genes: lp_2277

117. Asparaginyl tRNA synthetase, EC 6.1.1.22
   L Asparagine + ATP + tRNA Asn → AMP + L Asparaginyl tRNA Asn + H + Diphosphate  (cytosol)
   Genes: lp_1740 or lp_0956

118. Cysteinyl tRNA synthetase, EC 6.1.1.16
   ATP + L Cysteine + tRNA Cys → AMP + L Cysteinyl tRNA Cys + H + Diphosphate  (cytosol)
   Genes: lp_0610

119. Glutamyl tRNA synthetase, EC 6.1.1.17
   ATP + L Glutamate + tRNA Glu → AMP + L Glutamyl tRNA Glu + H + Diphosphate  (cytosol)
   Genes: lp_0609

120. Glycyl tRNA synthetase, EC 6.1.1.14
   ATP + Glycine + tRNA Gly → AMP + Glycyl tRNA Gly + H + Diphosphate  (cytosol)
   Genes: lp_1964 and lp_1965

121. Histidyl tRNA synthetase, EC 6.1.1.21
   ATP + L Histidine + tRNA His → AMP + H + L Histidyl tRNA His + Diphosphate  (cytosol)
   Genes: lp_2561 or lp_1981

122. Isoleucyl tRNA synthetase, EC 6.1.1.5
   ATP + L Isoleucine + tRNA Ile → AMP + H + L Isoleucyl tRNA Ile + Diphosphate  (cytosol)
   Genes: lp_2187

123. Leucyl tRNA synthetase, EC 6.1.1.4
   ATP + L Leucine + tRNA Leu → AMP + H + L Leucyl tRNA Leu + Diphosphate  (cytosol)
   Genes: lp_1316

124. Lysyl tRNA synthetase, EC 6.1.1.6
   ATP + L Lysine + tRNA Lys → AMP + H + L Lysine tRNA Lys + Diphosphate  (cytosol)
   Genes: lp_0550

125. lysylphosphatidyl glycerol synthetase
   L Lysine tRNA Lys + 0.01 Phospatidylglycerol LPL specific → 0.01 1 lysyl phosphatidyl glycerol LPL specific + tRNA Lys  (cytosol)
   Genes: lp_0690

126. Methionyl tRNA synthetase, EC 6.1.1.10
   ATP + L Methionine + tRNA Met → AMP + H + L Methionyl tRNA Met + Diphosphate  (cytosol)
   Genes: lp_0454

127. Phenylalanyl tRNA synthetase, EC 6.1.1.20
   ATP + L Phenylalanine + tRNA Phe → AMP + H + L Phenylalanyl tRNA Phe + Diphosphate  (cytosol)
   Genes: lp_1558 and lp_1559

128. Prolyl tRNA synthetase, EC 6.1.1.15
   ATP + L Proline + tRNA Pro → AMP + H + Diphosphate + L Prolyl tRNA Pro  (cytosol)
   Genes: lp_2048

129. Seryl tRNA synthetase, EC 6.1.1.11
   ATP + L Serine + tRNA Ser → AMP + H + Diphosphate + L Seryl tRNA Ser  (cytosol)
   Genes: lp_1012 or lp_0501

130. Threonyl tRNA synthetase, EC 6.1.1.3
   ATP + L Threonine + tRNA Thr → AMP + H + Diphosphate + L Threonyl tRNA Thr  (cytosol)
   Genes: lp_1514

131. Tryptophanyl tRNA synthetase, EC 6.1.1.2
   ATP + tRNA Trp + L Tryptophan → AMP + H + Diphosphate + L Tryptophanyl tRNA Trp  (cytosol)
   Genes: lp_0434

132. Tyrosyl tRNA synthetase, EC 6.1.1.1
   ATP + tRNA Tyr + L Tyrosine → AMP + H + Diphosphate + L Tyrosyl tRNA Tyr  (cytosol)
   Genes: lp_2807

133. Valyl tRNA synthetase, EC 6.1.1.9
   ATP + tRNA Val + L Valine → AMP + H + Diphosphate + L Valyl tRNA Val  (cytosol)
   Genes: lp_2322

134. glutamate dehydrogenase NADP, EC 1.4.1.4
   L Glutamate + H2O + NADP+ ⇌ 2 Oxoglutarate + H + Nicotinamide adenine dinucleotide phosphate reduced + Ammonium  (cytosol)
   Genes: lp_1169

135. 4 aminobutyrate transaminase, EC 2.6.1.19
   4 Aminobutanoate + 2 Oxoglutarate → L Glutamate + Succinic semialdehyde  (cytosol)
   Genes: lp_1721

136. glutamate racemase, EC 5.1.1.3
   D Glutamate ⇌ L Glutamate  (cytosol)
   Genes: lp_2268

137. histidinol phosphate transaminase, EC 2.6.1.9
   L Glutamate + 3 Imidazol 4 yl 2 oxopropyl phosphate → 2 Oxoglutarate + H + L Histidinol phosphate  (cytosol)
   Genes: lp_2551

138. leucine transaminase, EC 2.6.1.42
   2 Oxoglutarate + L Leucine ⇌ 4 Methyl 2 oxopentanoate + L Glutamate  (cytosol)
   Genes: lp_2390

139. L 2 hydroxyisocaproate dehydrogenase
   4 Methyl 2 oxopentanoate + H + Nicotinamide adenine dinucleotide reduced ⇌ L 2 hydroxyisocaproate + NAD+  (cytosol)
   Genes: lp_1245 or lp_2349 or lp_0350

140. ornithine transacetylase, EC 2.3.1.35
   N2 Acetyl L ornithine + L Glutamate ⇌ N Acetyl L glutamate + L Ornithine  (cytosol)
   Genes: lp_0529

141. acetylglutamate kinase, EC 2.7.2.8
   N Acetyl L glutamate + ATP → N Acetyl L glutamyl 5 phosphate + ADP  (cytosol)
   Genes: lp_0530 or lp_0488

142. phenylalanine transaminase, EC 2.6.1.58
   2 Oxoglutarate + L Phenylalanine ⇌ L Glutamate + Phenylpyruvate  (cytosol)
   Genes: lp_2551

143. TetrahydrofolateL glutamate gamma ligase ADP forming, EC 6.3.2.17
   ATP + L Glutamate + 5 6 7 8 Tetrahydrofolate ⇌ ADP + H + Phosphate + Tetrahydrofolyl Glu 2  (cytosol)
   Genes: lp_3296 or lp_2321

144. histidinol phosphatase, EC 3.1.3.15
   H2O + L Histidinol phosphate → L Histidinol + Phosphate  (cytosol)
   Genes: lp_2563 or lp_2558

145. histidinol dehydrogenase, EC 1.1.1.23
   H2O + L Histidinol + 2 NAD+ → 3 H + L Histidine + 2 Nicotinamide adenine dinucleotide reduced  (cytosol)
   Genes: lp_2559

146. succinate semialdehyde dehydrogenase NAD, EC 1.2.1.16
   H2O + NAD+ + Succinic semialdehyde → 2 H + Nicotinamide adenine dinucleotide reduced + Succinate  (cytosol)
   Genes: lp_3092

147. succinate semialdehyde dehydrogenase NADP, EC 1.2.1.16
   H2O + NADP+ + Succinic semialdehyde → 2 H + Nicotinamide adenine dinucleotide phosphate reduced + Succinate  (cytosol)
   Genes: lp_3092

148. carbamoyl phosphate synthase glutamine hydrolysing, EC 6.3.5.5
   2 ATP + L Glutamine + H2O + Bicarbonate → 2 ADP + Carbamoyl phosphate + L Glutamate + 2 H + Phosphate  (cytosol)
   Genes: (lp_2700 and lp_2701) or (lp_0526 and lp_0527)

149. CTP synthase glutamine, EC 6.3.4.2
   ATP + L Glutamine + H2O + UTP → ADP + CTP + L Glutamate + 2 H + Phosphate  (cytosol)
   Genes: lp_0481

150. CTPD ribitol 5 phosphate cytidylyltransferase, EC 2.7.7.40
   CTP + H + D Ribitol 5 phosphate → CDPribitol + Diphosphate  (cytosol)
   Genes: lp_1816

151. phosphopantothenate cysteine ligase, EC 6.3.2.5
   D 4 Phosphopantothenate + CTP + L Cysteine → N R 4 Phosphopantothenoyl L cysteine + CDP + H + Phosphate  (cytosol)
   Genes: lp_1614

152. phosphopantothenoylcysteine decarboxylase, EC 4.1.1.36
   N R 4 Phosphopantothenoyl L cysteine + H → CO2 + Pantetheine 4 phosphate  (cytosol)
   Genes: lp_1614

153. cytidylate kinase CMP, EC 2.7.4.14
   ATP + CMP ⇌ ADP + CDP  (cytosol)
   Genes: lp_1883

154. glutamine fructose 6 phosphate transaminase, EC 2.6.1.16
   D Fructose 6 phosphate + L Glutamine → D Glucosamine 6 phosphate + L Glutamate  (cytosol)
   Genes: lp_0822

155. glucosamine 6 phosphate deaminase, EC 3.5.99.6
   D Glucosamine 6 phosphate + H2O → D Fructose 6 phosphate + Ammonium  (cytosol)
   Genes: lp_0226

156. mannose 6 phosphate isomerase, EC 5.3.1.8
   D Mannose 6 phosphate ⇌ D Fructose 6 phosphate  (cytosol)
   Genes: lp_2384

157. phosphofructokinase, EC 2.7.1.11
   ATP + D Fructose 6 phosphate → ADP + D Fructose 1 6 bisphosphate + H  (cytosol)
   Genes: lp_1898

158. glucose 6 phosphate isomerase, EC 5.3.1.9
   D Glucose 6 phosphate ⇌ D Fructose 6 phosphate  (cytosol)
   Genes: lp_2502

159. sorbitol 6 phosphate dehydrogenase, EC 1.1.1.140
   NAD+ + D Sorbitol 6 phosphate ⇌ D Fructose 6 phosphate + H + Nicotinamide adenine dinucleotide reduced  (cytosol)
   Genes: lp_3623 or lp_3657

160. transketolase, EC 2.2.1.1
   D Erythrose 4 phosphate + D Xylulose 5 phosphate ⇌ D Fructose 6 phosphate + Glyceraldehyde 3 phosphate  (cytosol)
   Genes: lp_3538 or lp_1083 or lp_3135

161. phosphoketolase, EC 4.1.2.9
   Phosphate + D Xylulose 5 phosphate ⇌ Acetyl phosphate + Glyceraldehyde 3 phosphate + H2O  (cytosol)
   Genes: lp_2659 and lp_3551

162. acetate kinase, EC 2.7.2.1
   Acetate + ATP ⇌ Acetyl phosphate + ADP  (cytosol)
   Genes: lp_2242 or lp_0210 or lp_0310

163. acylphosphatase, EC 3.6.1.7
   Acetyl phosphate + H2O → Acetate + H + Phosphate  (cytosol)
   Genes: lp_1554

164. phosphotransacetylase, EC 2.3.1.8
   Acetyl CoA + Phosphate ⇌ Acetyl phosphate + CoA  (cytosol)
   Genes: lp_0807

165. transketolase, EC 2.2.1.1
   alpha D Ribose 5 phosphate + D Xylulose 5 phosphate ⇌ Glyceraldehyde 3 phosphate + Sedoheptulose 7 phosphate  (cytosol)
   Genes: lp_3538 or lp_1083 or lp_3135

166. phosphoglucosamine mutase, EC 5.4.2.10
   D Glucosamine 1 phosphate ⇌ D Glucosamine 6 phosphate  (cytosol)
   Genes: lp_0820

167. glutamine phosphoribosyldiphosphate amidotransferase, EC 2.4.2.14
   L Glutamine + H2O + 5 Phospho alpha D ribose 1 diphosphate → L Glutamate + Diphosphate + 5 Phospho beta D ribosylamine  (cytosol)
   Genes: lp_2723

168. phosphoribosylglycinamide synthetase, EC 6.3.4.13
   ATP + Glycine + 5 Phospho beta D ribosylamine → ADP + N1 5 Phospho D ribosyl glycinamide + H + Phosphate  (cytosol)
   Genes: lp_2719

169. GMP synthase glutamine hydrolysing, EC 6.3.5.2
   ATP + L Glutamine + H2O + Xanthosine 5 phosphate → AMP + L Glutamate + GMP + 2 H + Diphosphate  (cytosol)
   Genes: lp_0914

170. guanylate kinase GMPATP, EC 2.7.4.8
   ATP + GMP ⇌ ADP + GDP  (cytosol)
   Genes: lp_1612 or lp_0866

171. guanylate kinase GMPdATP, EC 2.7.4.8
   dATP + GMP ⇌ dADP + GDP  (cytosol)
   Genes: lp_1612 or lp_0866

172. GMP reductase, EC 1.7.1.7
   GMP + 2 H + Nicotinamide adenine dinucleotide phosphate reduced → IMP + NADP+ + Ammonium  (cytosol)
   Genes: lp_3271

173. IMP dehydrogenase, EC 1.1.1.205
   H2O + IMP + NAD+ → H + Nicotinamide adenine dinucleotide reduced + Xanthosine 5 phosphate  (cytosol)
   Genes: lp_3194

174. malate dehydrogenase, EC 1.1.1.37
   L Malate + NAD+ ⇌ H + Nicotinamide adenine dinucleotide reduced + Oxaloacetate  (cytosol)
   Genes: lp_3150

175. phosphoenolpyruvate carboxykinase, EC 4.1.1.49
   ATP + Oxaloacetate → ADP + CO2 + Phosphoenolpyruvate  (cytosol)
   Genes: lp_3418

176. pyruvate kinase, EC 2.7.1.40
   ADP + H + Phosphoenolpyruvate → ATP + Pyruvate  (cytosol)
   Genes: lp_1897

177. pyruvate carboxylase, EC 6.4.1.1
   ATP + Bicarbonate + Pyruvate → ADP + H + Oxaloacetate + Phosphate  (cytosol)
   Genes: lp_2136

178. pyruvate dehydrogenase, EC 1.2.1.51
   CoA + NAD+ + Pyruvate → Acetyl CoA + CO2 + Nicotinamide adenine dinucleotide reduced  (cytosol)
   Genes: (lp_2153 and lp_2154) and lp_2152 and lp_2151

179. acetaldehyde dehydrogenase acetylating, EC 1.2.1.10
   Acetaldehyde + CoA + NAD+ ⇌ Acetyl CoA + H + Nicotinamide adenine dinucleotide reduced  (cytosol)
   Genes: lp_3662 or lp_0329

180. acetyl CoA carboxylase, EC 6.4.1.2
   Acetyl CoA + ATP + Bicarbonate → ADP + H + Malonyl CoA + Phosphate  (cytosol)
   Genes: (lp_0592 and (lp_0362 or lp_0589) and lp_0590 and lp_0591 and (lp_0337 or lp_0854)) or (lp_1680 and (lp_1676 or lp_0362) and lp_1678 and lp_1679 and (lp_0337 or lp_0854))

181. glucosamine 1 phosphate N acetyltransferase, EC 2.3.1.157
   Acetyl CoA + D Glucosamine 1 phosphate → N Acetyl D glucosamine 1 phosphate + CoA + H  (cytosol)
   Genes: lp_0467

182. UDP N acetylglucosamine diphosphorylase, EC 2.7.7.23
   N Acetyl D glucosamine 1 phosphate + H + UTP → Diphosphate + UDP N acetyl D glucosamine  (cytosol)
   Genes: lp_0467

183. UDP N acetylglucosamineundecaprenylphosphate N acetylglucosamine 1 phosphate transferase
   UDP N acetyl D glucosamine + Undecaprenyl phosphate → UMP + Undecaprenyl diphospho N acetyl glucosamine  (cytosol)
   Genes: lp_0730

184. N acetylglucosaminyldiphospho undecaprenol N acetyl beta D mannosaminyltransferase, EC 2.4.1.187
   UDP N acetyl D mannosamine + Undecaprenyl diphospho N acetyl glucosamine → H + UDP + Undecaprenyl diphospho N acetylglucosamine N acetylmannosamine  (cytosol)
   Genes: lp_0564

185. UDP N acetylglucosamine 2 epimerase, EC 5.1.3.14
   UDP N acetyl D glucosamine ⇌ UDP N acetyl D mannosamine  (cytosol)
   Genes: lp_1173

186. UDP N acetylglucosamine 1 carboxyvinyltransferase, EC 2.5.1.7
   Phosphoenolpyruvate + UDP N acetyl D glucosamine → Phosphate + UDP N acetyl 3 O 1 carboxyvinyl D glucosamine  (cytosol)
   Genes: lp_2361 or lp_0510

187. UDP N acetylenolpyruvoylglucosamine reductase, EC 1.1.1.158
   H + Nicotinamide adenine dinucleotide phosphate reduced + UDP N acetyl 3 O 1 carboxyvinyl D glucosamine → NADP+ + UDP N acetylmuramate  (cytosol)
   Genes: lp_0814

188. UDP N acetylmuramoyl L alanine synthetase, EC 6.3.2.8
   L Alanine + ATP + UDP N acetylmuramate → ADP + H + Phosphate + UDP N acetylmuramoyl L alanine  (cytosol)
   Genes: lp_1462

189. UDP N acetylmuramoyl L alanyl D glutamate synthetase, EC 6.3.2.9
   ATP + D Glutamate + UDP N acetylmuramoyl L alanine → ADP + H + Phosphate + UDP N acetylmuramoyl L alanyl D glutamate  (cytosol)
   Genes: lp_2197

190. UDP N acetylmuramoyl L alanyl D glutamyl meso 2 6 diaminopimelate synthetase, EC 6.3.2.13
   meso 2 6 Diaminoheptanedioate + ATP + UDP N acetylmuramoyl L alanyl D glutamate → ADP + H + Phosphate + UDP N acetylmuramoyl L alanyl D gamma glutamyl meso 2 6 diaminopimelate  (cytosol)
   Genes: lp_0977

191. Hydroxymethylglutaryl CoA synthase, EC 4.1.3.5
   CoA + H + Hydroxymethylglutaryl CoA ⇌ Acetoacetyl CoA + Acetyl CoA + H2O  (cytosol)
   Genes: lp_2067

192. Acetyl CoAL homoserine O acetyltransferase, EC 2.3.1.31
   Acetyl CoA + L Homoserine ⇌ O Acetyl L homoserine + CoA  (cytosol)
   Genes: lp_2537

193. O acetylhomoserine lysase L cysteine, EC 4.2.99.9
   O Acetyl L homoserine + L Cysteine → Acetate + L Cystathionine + H  (cytosol)
   Genes: lp_2634

194. cystathionine g lyase, EC 4.4.1.1
   L Cystathionine + H2O → 2 Oxobutanoate + L Cysteine + Ammonium  (cytosol)
   Genes: lp_3517 or lp_0255

195. MoaDcysteine sulfur transferase
   MPT synthase small subunit MoaD + ATP + L Cysteine + H2O → MPT synthase sulfurylated small subunit MoaD SH + AMP + Diphosphate + L Serine  (cytosol)
   Genes: (lp_1479 and lp_1496 and (lp_2325 and lp_2326)) or ((lp_2179 and lp_2180) and lp_1479 and lp_1496)

196. molybdopterin synthase
   2 MPT synthase sulfurylated small subunit MoaD SH + Precursor Z in molybdenum cofactor biosynthesis + H2O → 2 MPT synthase small subunit MoaD + molybdopterin + 3 H  (cytosol)
   Genes: lp_1479 and lp_1478

197. molybdenum cofactor synthase
   molybdopterin ⇌ Molybdenum cofactor  (cytosol)
   Genes: lp_1494

198. Molybdopterin guanine dinucleotide synthase
   Molybdenum cofactor + GTP + H → moldybdopterin guanine dinucleotide + H2O + Diphosphate  (cytosol)
   Genes: lp_1491 and lp_1493

199. thiazole phosphate synthesis
   MPT synthase sulfurylated small subunit MoaD SH + 1 deoxy D xylulose 5 phosphate + Glycine + NADP+ → 4 Methyl 5 2 phosphoethyl thiazole + MPT synthase small subunit MoaD + CO2 + 2 H + 2 H2O + Nicotinamide adenine dinucleotide phosphate reduced  (cytosol)
   Genes: lp_1479

200. thiamine phosphate diphosphorylase, EC 2.5.1.3
   2 Methyl 4 amino 5 hydroxymethylpyrimidine diphosphate + 4 Methyl 5 2 phosphoethyl thiazole + H → Diphosphate + Thiamin monophosphate  (cytosol)
   Genes: lp_0115

201. thiamine phosphate kinase, EC 2.7.4.16
   ATP + Thiamin monophosphate ⇌ ADP + Thiamine diphosphate  (cytosol)

202. glycine hydroxymethyltransferase, EC 2.1.2.1
   L Serine + 5 6 7 8 Tetrahydrofolate ⇌ Glycine + H2O + 5 10 Methylenetetrahydrofolate  (cytosol)
   Genes: lp_2375

203. glutathione synthase, EC 6.3.2.3
   ATP + gamma L Glutamyl L cysteine + Glycine → ADP + Reduced glutathione + H + Phosphate  (cytosol)
   Genes: lp_2336

204. glutathione peroxidase, EC 1.11.1.9
   2 Reduced glutathione + Hydrogen peroxide → Oxidized glutathione + 2 H2O  (cytosol)
   Genes: lp_0220

205. threonine aldolase, EC 4.1.2.5
   L Threonine ⇌ Acetaldehyde + Glycine  (cytosol)

206. alcohol dehydrogenase ethanol NAD, EC 1.1.1.1
   Ethanol + NAD+ ⇌ Acetaldehyde + H + Nicotinamide adenine dinucleotide reduced  (cytosol)
   Genes: lp_2873 or lp_1665 or lp_3662

207. aldehyde dehydrogenase acetaldehyde NAD, EC 1.2.1.3
   Acetaldehyde + H2O + NAD+ → Acetate + 2 H + Nicotinamide adenine dinucleotide reduced  (cytosol)
   Genes: lp_0047

208. thymidylate synthase, EC 2.1.1.45
   dUMP + 5 10 Methylenetetrahydrofolate → 7 8 Dihydrofolate + dTMP  (cytosol)
   Genes: lp_1870

209. L serine deaminase, EC 4.3.1.17
   L Serine → Ammonium + Pyruvate  (cytosol)
   Genes: lp_0505 and lp_0506

210. Formate C acetyltransferase, EC 2.3.1.54
   CoA + Pyruvate ⇌ Acetyl CoA + Formate  (cytosol)
   Genes: (lp_3314 and lp_3313) or (lp_2596 and lp_2598)

211. maltose O acetyltransferase, EC 2.3.1.79
   Acetyl CoA + Maltose → Acetyl maltose + CoA  (cytosol)
   Genes: lp_2550 or lp_2878 or lp_3553

212. beta ketoacyl ACP synthase III
   Acetyl CoA + H + Malonyl acyl carrier protein → Acetoacetyl acyl carrier protein + CO2 + CoA  (cytosol)
   Genes: lp_0588 or lp_1671

213. 3R 3 Hydroxybutanoyl acyl carrier proteinNADP oxidoreductase, EC 1.1.1.100
   Acetoacetyl acyl carrier protein + H + Nicotinamide adenine dinucleotide phosphate reduced → 3R 3 Hydroxybutanoyl acyl carrier protein + NADP+  (cytosol)
   Genes: lp_1674

214. 3R 3 Hydroxybutanoyl acyl carrier protein hydro lyase, EC 4.2.1.58
   3R 3 Hydroxybutanoyl acyl carrier protein → But 2 enoyl acyl carrier protein + H2O  (cytosol)
   Genes: lp_1677 or lp_1670

215. Butyryl acyl carrier proteinmalonyl CoA C acyltransferase, EC 1.3.1.10
   But 2 enoyl acyl carrier protein + H + Nicotinamide adenine dinucleotide reduced → Butyryl acyl carrier protein + NAD+  (cytosol)
   Genes: lp_1681

216. pyruvate oxidase, EC 1.2.3.3
   H + O2 + Phosphate + Pyruvate → Acetyl phosphate + CO2 + Hydrogen peroxide  (cytosol)
   Genes: lp_3587 or lp_3589 or lp_2629 or lp_0852 or lp_0849

217. tryptophan synthase indoleglycerol phosphate, EC 4.2.1.20
   C 3 Indolyl glycerol 3 phosphate + L Serine → Glyceraldehyde 3 phosphate + H2O + L Tryptophan  (cytosol)
   Genes: lp_1657 or lp_1658

218. phosphonoacetaldehyde hydrolase, EC 3.11.1.1
   H2O + Phosphonoacetaldehyde → Acetaldehyde + Phosphate  (cytosol)
   Genes: lp_0711

219. L lactate oxidase, EC 1.13.12.4
   L Lactate + O2 → Hydrogen peroxide + Pyruvate  (cytosol)
   Genes: lp_3586

220. malic enzyme NAD, EC 1.1.1.38
   L Malate + NAD+ → CO2 + Nicotinamide adenine dinucleotide reduced + Pyruvate  (cytosol)
   Genes: lp_1105

221. menaquinol oxidase 71 protons
   2 H [cytosol] + Menaquinol 7 [cytosol] + 0.5 O2 [cytosol] → H2O [cytosol] + Menaquinone 7 [cytosol] + 2 H [extra_organism]
   Genes: (lp_1125 and lp_1126) and lp_1128 and lp_1129 Closed in the default model.

222. NADH dehydrogenase Menaquinone 7 no proton, EC 1.6.5.3
   H + Menaquinone 7 + Nicotinamide adenine dinucleotide reduced → Menaquinol 7 + NAD+  (cytosol)
   Genes: lp_0313 or lp_1069

223. glycerol 3 phosphate oxidase, EC 1.1.3.21
   sn Glycerol 3 phosphate + O2 → Dihydroxyacetone phosphate + Hydrogen peroxide  (cytosol)
   Genes: lp_0371

224. glycerol 3 phosphate acyltransferase Lb plantarum specific, EC 2.3.1.15
   0.12 cis Hexadec 2 enoyl acyl carrier protein + 0.32 cis Octadec 2 enoyl acyl carrier protein + 0.25 cyclopropanoyl octadecanoyl acyl carrier protein + sn Glycerol 3 phosphate + 0.26 Hexadecanoyl acyl carrier protein + 0.02 Octadecanoyl acyl carrier protein + 0.03 Tetradecanoyl acyl carrier protein → Acyl carrier Protein + 0.01 1 Acyl sn glycerol 3 phosphate Lb plantarum specific  (cytosol)

225. Lipoteichoic acid synthase LPL specific, EC 2.7.8.20
   0.01 Diglucosyl diacylglycerol + 0.25 Phospatidylglycerol LPL specific → 0.01 lipoteichoic acid n25 LPL specific + 0.25 1 2 Diacylglycerol LPL specific  (cytosol)

226. Glucose lipoteichoic acid ligase
   0.01 lipoteichoic acid n25 LPL specific + 25 UDPglucose → 0.01 Lipoteichoic acid n25 with glucose residues LPL specific + 25 H + 25 UDP  (cytosol)
   Genes: lp_2498 or lp_2843 or lp_2844 or lp_1312 or lp_1311 or lp_1299

227. 1 2 diacylglycerol 3 glucosyltransferase LPL specific, EC 2.4.1.157
   0.01 1 2 Diacylglycerol LPL specific + 2 UDPglucose → 0.01 Diglucosyl diacylglycerol + 2 H + 2 UDP  (cytosol)
   Genes: lp_1275 and lp_1276

228. Diacylglycerol kinase LPL specific, EC 2.7.1.107
   ATP + 0.01 1 2 Diacylglycerol LPL specific → ADP + H + 0.01 phosphatidic acid Lb plantarum specific  (cytosol)
   Genes: lp_1968

229. Tetradecanoyl acyl carrier proteinmalonyl acyl carrier protein C acyltransferase, EC 2.3.1.41
   H + Malonyl acyl carrier protein + Tetradecanoyl acyl carrier protein → 3 Oxohexadecanoyl acp + Acyl carrier Protein + CO2  (cytosol)
   Genes: lp_1675

230. 3R 3 Hydroxypalmitoyl acyl carrier proteinNADP oxidoreductase, EC 1.1.1.100
   3 Oxohexadecanoyl acp + H + Nicotinamide adenine dinucleotide phosphate reduced → 3R 3 Hydroxypalmitoyl acyl carrier protein + NADP+  (cytosol)
   Genes: lp_1674

231. 3R 3 Hydroxypalmitoyl acyl carrier protein hydro lyase, EC 4.2.1.58
   3R 3 Hydroxypalmitoyl acyl carrier protein → trans Hexadec 2 enoyl acyl carrier protein + H2O  (cytosol)
   Genes: lp_1677 or lp_1670

232. Fatty acid enoyl isomerase FabM reaction
   trans Hexadec 2 enoyl acyl carrier protein ⇌ cis Hexadec 2 enoyl acyl carrier protein  (cytosol)

233. Hexadecanoyl acyl carrier proteinmalonyl CoA C acyltransferase, EC 1.3.1.10
   trans Hexadec 2 enoyl acyl carrier protein + H + Nicotinamide adenine dinucleotide reduced → Hexadecanoyl acyl carrier protein + NAD+  (cytosol)
   Genes: lp_1681

234. Hexadecanoyl acyl carrier proteinmalonyl acyl carrier protein C acyltransferase, EC 2.3.1.41
   H + Hexadecanoyl acyl carrier protein + Malonyl acyl carrier protein → 3 Oxooctadecanoyl acp + Acyl carrier Protein + CO2  (cytosol)
   Genes: lp_1675

235. 3R 3 Hydroxyoctadecanoyl acyl carrier proteinNADP oxidoreductase, EC 1.1.1.100
   3 Oxooctadecanoyl acp + H + Nicotinamide adenine dinucleotide phosphate reduced → 3R 3 Hydroxyoctadecanoyl acyl carrier protein + NADP+  (cytosol)
   Genes: lp_1674

236. 3R 3 Hydroxyoctadecanoyl acyl carrier protein hydro lyase, EC 4.2.1.58
   3R 3 Hydroxyoctadecanoyl acyl carrier protein → trans Octadec 2 enoyl acyl carrier protein + H2O  (cytosol)
   Genes: lp_1677 or lp_1670

237. Fatty acid enoyl isomerase FabM reaction 181
   trans Octadec 2 enoyl acyl carrier protein ⇌ cis Octadec 2 enoyl acyl carrier protein  (cytosol)

238. cyclopropane fatty acid synthase n180, EC 2.1.1.79
   cis Octadec 2 enoyl acyl carrier protein + S Adenosyl L methionine → S Adenosyl L homocysteine + cyclopropanoyl octadecanoyl acyl carrier protein + H  (cytosol)
   Genes: lp_3174 or lp_1696

239. Octadecanoyl acyl carrier proteinmalonyl CoA C acyltransferase, EC 1.3.1.10
   trans Octadec 2 enoyl acyl carrier protein + H + Nicotinamide adenine dinucleotide reduced → NAD+ + Octadecanoyl acyl carrier protein  (cytosol)
   Genes: lp_1681

240. Adenosine deaminase, EC 3.5.4.4
   Adenosine + H + H2O → Inosine + Ammonium  (cytosol)
   Genes: lp_0696

241. purine nucleosidase inosine, EC 3.2.2.1
   H2O + Inosine → Hypoxanthine + D Ribose  (cytosol)
   Genes: lp_2591 or lp_2825 or lp_0363

242. hypoxanthine phosphoribosyltransferase Hypoxanthine, EC 2.4.2.8
   Hypoxanthine + 5 Phospho alpha D ribose 1 diphosphate → IMP + Diphosphate  (cytosol)
   Genes: lp_0546

243. adenylate kinase, EC 2.7.4.3
   AMP + ATP ⇌ 2 ADP  (cytosol)
   Genes: lp_1058

244. adenylate kinase Inorganic triphosphate, EC 2.7.4.3
   AMP + Inorganic triphosphate ⇌ ADP + Diphosphate  (cytosol)
   Genes: lp_1058

245. acetyl diaminopimelate deacetylase, EC 3.5.1.47
   N6 Acetyl LL 2 6 diaminoheptanedioate + H + H2O → LL 2 6 Diaminoheptanedioate + Acetate  (cytosol)
   Genes: lp_2263

246. diaminopimelate epimerase, EC 5.1.1.7
   LL 2 6 Diaminoheptanedioate ⇌ meso 2 6 Diaminoheptanedioate  (cytosol)
   Genes: lp_2185

247. diaminopimelate decarboxylase, EC 4.1.1.20
   meso 2 6 Diaminoheptanedioate + H → CO2 + L Lysine  (cytosol)
   Genes: lp_1713

248. N acetylglucosamine 6 phosphate deacetylase, EC 3.5.1.25
   N Acetyl D glucosamine 6 phosphate + H2O → Acetate + D Glucosamine 6 phosphate  (cytosol)
   Genes: lp_0562

249. aldehyde dehydrogenase D glyceraldehyde NAD, EC 1.2.1.3
   D Glyceraldehyde + H2O + NAD+ → R Glycerate + 2 H + Nicotinamide adenine dinucleotide reduced  (cytosol)
   Genes: lp_0047

250. N acetylmuramoyl L alanine amidase, EC 3.5.1.28
   N Acetyl D muramoyl L alanine + H2O → N Acetyl D muramoate + L Alanine  (cytosol)
   Genes: lp_1982

251. N acetyl D mannosamine kinase, EC 2.7.1.60
   N Acetyl D mannosamine + ATP → N Acetyl D mannosamine 6 phosphate + ADP + H  (cytosol)
   Genes: lp_3567

252. L arabinose isomerase, EC 5.3.1.4
   L Arabinose ⇌ L Ribulose  (cytosol)
   Genes: lp_3554

253. L ribulokinase L ribulose, EC 2.7.1.16
   ATP + L Ribulose → ADP + H + L Ribulose 5 phosphate  (cytosol)
   Genes: lp_3556